Reaction: NADH + acetyl-CoA + FADH2 + C16:3 fatty acyl-coa, derived from C18:3 = (9Z,12Z,15Z)-octadecatrienoyl-CoA + FAD + CoA + NAD(+) + H2O
Not balanced or not checked.
Compounds:
- NADH (MNXM10; chebi:57945), C21H27N7O14P2, charge -2, SMILES NC(=O)C1=CN([C@@H]2O[C@H](COP(=O)([O-])OP(=O)([O-])OC[C@H]3O[C@@H](N4C=NC5=C4N=CN=C5N)[C@H](O)[C@@H]3O)[C@@H](O)[C@H]2O)C=CC1
- acetyl-CoA (MNXM1104266; chebi:57288), C23H34N7O17P3S, charge -4, SMILES CC(=O)SCCNC(=O)CCNC(=O)[C@H](O)C(C)(C)COP(=O)([O-])OP(=O)([O-])OC[C@H]1O[C@@H](N2C=NC3=C2N=CN=C3N)[C@H](O)[C@@H]1OP(=O)([O-])[O-]
- FADH2 (MNXM1105762; chebi:58307), C27H33N9O15P2, charge -2, SMILES CC1=CC2=C(C=C1C)N(C[C@H](O)[C@H](O)[C@H](O)COP(=O)([O-])OP(=O)([O-])OC[C@H]1O[C@@H](N3C=NC4=C3N=CN=C4N)[C@H](O)[C@@H]1O)C1=C(N2)C(=O)NC(=O)N1
- C16:3 fatty acyl-coa, derived from C18:3 (MNXM162666; biggM:c163_4Z_7Z_10Zcoa)
- (9Z,12Z,15Z)-octadecatrienoyl-CoA (MNXM1104785; chebi:74034), C39H60N7O17P3S, charge -4, SMILES CC/C=C\C/C=C\C/C=C\CCCCCCCC(=O)SCCNC(=O)CCNC(=O)[C@H](O)C(C)(C)COP(=O)([O-])OP(=O)([O-])OC[C@H]1O[C@@H](N2C=NC3=C2N=CN=C3N)[C@H](O)[C@@H]1OP(=O)([O-])[O-]
- FAD (MNXM1364149; chebi:57692), C27H33N9O15P2, charge 0, SMILES CC1=CC2=C(C=C1C)N(C[C@H](O)[C@H](O)[C@H](O)COP(=O)(O)OP(=O)(O)OC[C@H]1O[C@@H](N3C=NC4=C3N=CN=C4N)[C@H](O)[C@@H]1O)C1=NC(=O)NC(=O)C1=N2
- CoA (MNXM727276; chebi:57287), C21H32N7O16P3S, charge -4, SMILES CC(C)(COP(=O)([O-])OP(=O)([O-])OC[C@H]1O[C@@H](N2C=NC3=C2N=CN=C3N)[C@H](O)[C@@H]1OP(=O)([O-])[O-])[C@@H](O)C(=O)NCCC(=O)NCCS
- NAD(+) (MNXM8; chebi:57540), C21H26N7O14P2, charge -1, SMILES NC(=O)C1=CC=C[N+]([C@@H]2O[C@H](COP(=O)([O-])OP(=O)([O-])OC[C@H]3O[C@@H](N4C=NC5=C4N=CN=C5N)[C@H](O)[C@@H]3O)[C@@H](O)[C@H]2O)=C1
- H2O (WATER; mnx:WATER), H2O, charge 0, SMILES [H]O[H]

The same reaction in each source database:
- BiGG: Acetyl-CoA + Flavin adenine dinucleotide reduced + H+ + Nicotinamide adenine dinucleotide - reduced + C16:3 fatty acyl-coa, derived from C18:3 = Coenzyme A + Flavin adenine dinucleotide oxidized + H2O H2O + Nicotinamide adenine dinucleotide + Alpha-Linolenoyl-CoA

Names: Beta oxidation of fatty acid

Source identifiers: BiGG FAOXC183_9Z_12Z_15Zm
MetaNetX MNXR99329
